Pathway: riboflavin biosynthesis
Organism: Acinetobacter baumannii (strain ATCC 17978 / DSM 105126 / CIP 53.77 / LMG 1025 / NCDC KC755 / 5377)

Class: Cofactor biosynthesis

Sub-pathway: 5-amino-6-(D-ribitylamino)uracil from GTP
Step 1 of 4: GTP cyclohydrolase-2, gene ribA (A1S_3107), UniProt A3M9B0, EC 3.5.4.25
  GTP + 4 H2O = 2,5-diamino-6-hydroxy-4-(5-phosphoribosylamino)-pyrimidine + formate + 2 phosphate + 3 H(+) [RHEA:23704]
  Cofactors: Zn(2+)
  Evidence for the pathway: by sequence model

Sub-pathway: riboflavin from 2-hydroxy-3-oxobutyl phosphate and 5-amino-6-(D-ribitylamino)uracil
Step 1 of 2: 6,7-dimethyl-8-ribityllumazine synthase, gene ribH (A1S_3389), UniProt A3MA34, EC 2.5.1.78
  (2S)-2-hydroxy-3-oxobutyl phosphate + 5-amino-6-(D-ribitylamino)uracil = 6,7-dimethyl-8-(1-D-ribityl)lumazine + phosphate + 2 H2O + H(+) [RHEA:26152]
  Function: Catalyzes the formation of 6,7-dimethyl-8-ribityllumazine by condensation of 5-amino-6-(D-ribitylamino)uracil with 3,4-dihydroxy-2-butanone 4-phosphate. This is the penultimate step in the biosynthesis of riboflavin.
  Evidence for the pathway: by sequence model
